Pathway: glycine biosynthesis
Organism: Oceanobacillus iheyensis (strain DSM 14371 / CIP 107618 / JCM 11309 / KCTC 3954 / HTE831)

Class: Amino-acid biosynthesis

Sub-pathway: glycine from L-serine
Step 1 of 1: Serine hydroxymethyltransferase, gene glyA (OB2985), UniProt Q8EM73, EC 2.1.2.1
  (6R)-5,10-methylene-5,6,7,8-tetrahydrofolate + glycine + H2O = (6S)-5,6,7,8-tetrahydrofolate + L-serine [RHEA:15481]
  Cofactors: pyridoxal 5'-phosphate
  Location: Cytoplasm
  Function: Catalyzes the reversible interconversion of serine and glycine with tetrahydrofolate (THF) serving as the one-carbon carrier. This reaction serves as the major source of one-carbon groups required for the biosynthesis of purines, thymidylate, methionine, and other important biomolecules. Also exhibits THF-independent aldolase activity toward beta-hydroxyamino acids, producing glycine and aldehydes, via a retro-aldol mechanism.
  Evidence for the pathway: by sequence model
